Equation: (2R)-3-phosphoglycerate + GDP-alpha-D-mannose = 2-O-(alpha-D-mannosyl)-3-phosphoglycerate + GDP + H(+)
Left side:
- (2R)-3-phosphoglycerate [3-phosphonato-D-glycerate(3−)]: CHEBI:58272; formula C3H4O7P, charge -3; SMILES O=C([O-])[C@H](O)COP(=O)([O-])[O-]
- GDP-alpha-D-mannose [GDP-α-D-mannose(2−)]: CHEBI:57527; formula C16H23N5O16P2, charge -2; SMILES Nc1nc2c(ncn2[C@@H]2O[C@H](COP(=O)([O-])OP(=O)([O-])O[C@H]3O[C@H](CO)[C@@H](O)[C@H](O)[C@@H]3O)[C@@H](O)[C@H]2O)c(=O)[nH]1
Right side:
- 2-O-(alpha-D-mannosyl)-3-phosphoglycerate [2-(α-D-mannosyl)-3-phosphonatoglycerate(3−)]: CHEBI:57744; formula C9H14O12P, charge -3; SMILES O=C([O-])C(COP(=O)([O-])[O-])O[C@H]1O[C@H](CO)[C@@H](O)[C@H](O)[C@@H]1O
- GDP [GDP(3−)]: CHEBI:58189; formula C10H12N5O11P2, charge -3; SMILES Nc1nc2c(ncn2[C@@H]2O[C@H](COP(=O)([O-])OP(=O)([O-])[O-])[C@@H](O)[C@H]2O)c(=O)[nH]1
- H(+) [hydron]: CHEBI:15378; formula H, charge 1; SMILES [H+]
Reaction SMILES (left to right): O=C([O-])[C@H](O)COP(=O)([O-])[O-].NC1=NC2=C(N=CN2[C@@H]2O[C@H](COP(=O)([O-])OP(=O)([O-])O[C@H]3O[C@H](CO)[C@@H](O)[C@H](O)[C@@H]3O)[C@@H](O)[C@H]2O)C(=O)N1>>O=C([O-])C(COP(=O)([O-])[O-])O[C@H]1O[C@H](CO)[C@@H](O)[C@H](O)[C@@H]1O.NC1=NC2=C(N=CN2[C@@H]2O[C@H](COP(=O)([O-])OP(=O)([O-])[O-])[C@@H](O)[C@H]2O)C(=O)N1.[H+]
Status: approved, chemically balanced.

Enzymes curated in Swiss-Prot (4 proteins, 4 organisms):
- Aeropyrum pernix (strain ATCC 700893 / DSM 11879 / JCM 9820 / NBRC 100138 / K1): mngA (Q9YDM5)
- Pyrococcus abyssi (strain GE5 / Orsay): mngA (Q9UZC1)
- Pyrococcus furiosus (strain ATCC 43587 / DSM 3638 / JCM 8422 / Vc1): mngA (Q8U380)
- Pyrococcus horikoshii (strain ATCC 700860 / DSM 12428 / JCM 9974 / NBRC 100139 / OT-3): mngA (O58689)

Literature: PMID:11562374, PMID:15205409

Enzyme classification: EC 2.4.1.217, mannosyl-3-phosphoglycerate synthase
Gene Ontology function: GO:0050504 mannosyl-3-phosphoglycerate synthase activity
Cross-references: MetaCyc 2.4.1.217-RXN; KEGG R05768
Rhea entry RHEA:13537.
